2-(prostaglandin H2)-sn-glycero-3-phosphoethanolamine = 2-(prostaglandin E2)-sn-glycero-3-phosphoethanolamine
Rhea reaction RHEA:54228

Participants:
- 2-(prostaglandin H2)-sn-glycero-3-phosphoethanolamine [2-[(9S,11R)-epidioxy-(15S)-hydroxy-(5Z,13E)-prostadienoyl]-sn-glycero-3-phosphoethanolamine zwitterion]: CHEBI:138099; formula C25H44NO10P, charge 0; SMILES CCCCC[C@H](O)/C=C/[C@@H]1[C@@H](C/C=C\CCCC(=O)O[C@H](CO)COP(=O)([O-])OCC[NH3+])[C@@H]2C[C@H]1OO2
- 2-(prostaglandin E2)-sn-glycero-3-phosphoethanolamine [2-[(5Z,13E,15S)-11α,15-dihydroxy-9-oxoprosta-5,13-dien-1-oyl]-sn-glycero-3-phosphoethanolamine zwitterion]: CHEBI:137581; formula C25H44NO10P, charge 0; SMILES CCCCC[C@H](O)/C=C/[C@H]1[C@H](O)CC(=O)[C@@H]1C/C=C\CCCC(=O)O[C@H](CO)COP(=O)([O-])OCC[NH3+]
Reaction SMILES (left to right): CCCCC[C@H](O)/C=C/[C@@H]1[C@@H](C/C=C\CCCC(=O)O[C@H](CO)COP(=O)([O-])OCC[NH3+])[C@@H]2C[C@H]1OO2>>CCCCC[C@H](O)/C=C/[C@H]1[C@H](O)CC(=O)[C@@H]1C/C=C\CCCC(=O)O[C@H](CO)COP(=O)([O-])OCC[NH3+]
Status: approved, chemically balanced.

Literature: PMID:27642067
